L-glutamate and L-glutamine biosynthesis

Organisms with evidence: Homo sapiens, Solanum lycopersicum, Thermotoga maritima, Halobacterium salinarum, Saccharomyces cerevisiae, Escherichia coli str. K-12 substr. MG1655, Neurospora crassa, Rattus norvegicus, Escherichia coli B str. REL606, Synechococcus elongatus PCC 7942 = FACHB-805, Arabidopsis thaliana, Hominimerdicola alba 8, Escherichia coli K-12
Source: MetaCyc
The source copy stores no step order; order and directions below are inferred from shared metabolites.

Reactions in order:
1. NAD(P)+ + H2O + L-glutamate <=> NAD(P)H + 2-oxoglutarate + ammonium + H+ (EC 1.4.1.3; GLUTAMATE-DEHYDROGENASE-NADP+-RXN)
   enzyme: glutamate dehydrogenase [Homo sapiens], encoded by GLUD2 (P49448); located in mitochondrion
   enzyme: glutamate dehydrogenase [Homo sapiens], encoded by GLUD1 (P00367); inhibited by GTP; located in mitochondrion
   enzyme: glutamate dehydrogenase [Solanum lycopersicum], encoded by GDH1 (P93541)
   enzyme: glutamate dehydrogenase [Thermotoga maritima], encoded by gdh
2. L-glutamate + H2O + NADP+ <=> ammonium + 2-oxoglutarate + NADPH + H+ (EC 1.4.1.4; GLUTDEHYD-RXN)
   enzyme: glutamate dehydrogenase (NADP-dependent) [Halobacterium salinarum], encoded by gdhB (P29051); inhibited by succinate (competitive), hydroxylamine (competitive), NADP+ (competitive), L-glutamate (noncompetitive)
   enzyme: glutamate dehydrogenase 1 (NADP-dependent) [Saccharomyces cerevisiae], encoded by GDH1 (YOR375C)
   enzyme: L-glutamate:NADP+ oxidoreductase (deaminating) [Escherichia coli], encoded by gltB (b3212) + gltD (b3213); located in cytosol
   enzyme: glutamate dehydrogenase [Escherichia coli], encoded by gdhA (b1761); inhibited by D-glutamate (competitive), L-glutamine (competitive), L-homoserine (competitive); located in cytosol
   enzyme: glutamate dehydrogenase [Neurospora crassa], encoded by gdh (18F11.230); inhibited by N-ethylmaleimide, pyridoxal 5'-phosphate
   enzyme: glutamate dehydrogenase 2 (NADP-dependent) [Saccharomyces cerevisiae], encoded by GDH3 (YAL062W)
3. ammonia + 2-oxoglutarate + NADPH + 2 H+ => L-glutamate + NADP+ + H2O (RXN-20084)
   enzyme: glutamate synthase [Saccharomyces cerevisiae], encoded by GLT1 (YDL171C)
4. L-glutamine + H2O => L-glutamate + ammonia + H+ (EC 3.5.1.38, 3.5.1.2; GLUTAMIN-RXN)
   enzyme: glutaminase [Escherichia coli], encoded by glsA (b0485); inhibited by Mn2+, phosphate, Mg2+, ampicillin (competitive)
   enzyme: glutaminase [Escherichia coli], encoded by glsB (b1524); inhibited by Mn2+, Mg2+, phosphate
   enzyme: glutaminase [Escherichia coli], encoded by asnB (b0674); located in cytosol
   enzyme: glutaminase B, gene not recorded (protein glutaminase B monomer); activated by Ca2+, boric acid, Mg2+, Mn2+, L-glutamate (allosteric), diphosphate, triphosphate, AMP; inhibited by adenosine tetraphosphate, NADPH, L-glutamate (competitive), ADP, ATP, NADP+, boric acid, NADH, NAD+
   enzyme: glutaminase [Rattus norvegicus], encoded by Gls2 (P28492); activated by ammonium
   enzyme: glutaminase, gene not recorded (protein glutaminase A monomer); inhibited by p-hydroxymercuribenzoate, Ag+, N5-methyl-L-glutamine (competitive), Cu2+, Pb2+, Hg2+, L-glutamate (competitive), 6-diazo-5-oxo-L-norleucine (irreversible), γ-glutamyl-ethylamide (competitive)
   enzyme: glutaminase [Homo sapiens], encoded by GLS; located in mitochondrion
   enzyme: glutaminase [Escherichia coli B str. REL606], encoded by ybaS, yneH
   enzyme: glutaminase [Saccharomyces cerevisiae], encoded by SNZ1 (YMR096W), SNO1 (YMR095C)
5. L-glutamine + 2-oxoglutarate + NADH + H+ => 2 L-glutamate + NAD+ (EC 1.4.1.14; GLUTAMATE-SYNTHASE-NADH-RXN)
   enzyme: glutamate synthase [Saccharomyces cerevisiae], encoded by GLT1 (YDL171C)
   enzyme: glutamate synthase (NADH-dependent), gene not recorded; cofactors: a flavin; inhibited by L-aspartate (competitive), L-asparagine (competitive), oxaloacetate (competitive), L-glutamate (competitive), NAD+ (competitive)
6. 2-oxoglutarate + L-glutamine + 2 reduced ferredoxin [iron-sulfur] cluster + 2 H+ => 2 L-glutamate + 2 oxidized ferredoxin [iron-sulfur] cluster (EC 1.4.7.1; GLUTAMATE-SYNTHASE-FERREDOXIN-RXN)
   enzyme: glutamate synthase, gene not recorded (protein glutamate synthase (ferredoxin-dependent))
   enzyme: glutamate synthase (ferredoxin) [Synechococcus elongatus], encoded by glsF (Q31PU9)
   enzyme: glutamate synthase [Arabidopsis thaliana], encoded by GLU1
7. ammonium + L-glutamate + ATP => H+ + L-glutamine + ADP + phosphate (EC 6.3.1.2; GLUTAMINESYN-RXN)
   enzyme: glutamine synthetase [Saccharomyces cerevisiae], encoded by GLN1 (YPR035W)
   enzyme: glutamine synthetase [Ruminococcus albus], encoded by gluN (Q4ZH57); cofactors: Mg2+
   enzyme: glutamine synthetase [Arabidopsis thaliana], encoded by GLN1;4 (At5g16570), GLN1;1, GLN1;2, GLN1;3
   enzyme: glutamine synthetase [Escherichia coli], encoded by glnA (b3870); cofactors: Mn2+; inhibited by D,L-cyclohexanephosphinothricin (competitive), L-histidine, L-phosphinothricin (competitive), L-serine, glycine, L-alanine (competitive), 2-amino-3-(phosphomethylphosphinyl)propanoate, D-glucosamine 6-phosphate, D,L- γ-hydroxyphosphinothricin (competitive), CTP, AMP, γ-methylphosphinothricin (competitive), L-methionine-D,L-sulphoximine (competitive), L-tryptophan, carbamoyl phosphate, D,L-α-methylphosphinothricin (competitive)
   enzyme: glutamine synthetase, gene not recorded
   enzyme: glutamine synthetase [Arabidopsis thaliana], encoded by GLN2 (At5g35630); located in chloroplast, mitochondrion
   enzyme: glutamine synthetase [Neurospora crassa], encoded by gln-1 (B11H7.090)
   enzyme: L-glutamine synthetase [Synechococcus elongatus], encoded by glnT (Q31KU3)
   enzyme: glutamine synthetase [Homo sapiens], encoded by GLUL (P15104); cofactors: Mg2+
   enzyme: cytosolic glutamine synthetase, gene not recorded
   enzyme: glutamine synthetase [Synechococcus elongatus], encoded by glnN (Q31RW8), glnA (O50210)
   enzyme: glutamine synthetase [Solanum lycopersicum], encoded by GS1
   enzyme: glutamine synthetase [Escherichia coli], encoded by glnA

Genes (34): GLUD2, GLUD1, GDH1, gdh, gdhB, gltB, gltD, gdhA, GDH3, GLT1, glsA, glsB, asnB, Gls2, GLS, ybaS, yneH, SNZ1, SNO1, glsF, GLU1, GLN1, gluN, GLN1;4, glnA, GLN2, gln-1, glnT, GLUL, glnN, GLN1;1, GLN1;2, GLN1;3, GS1

Identifier: PWY-5505
Pathway class: L-glutamate Biosynthesis; L-glutamine Biosynthesis; Metabolic Clusters
Sub-pathways: ammonia assimilation cycle III; L-glutamate biosynthesis I; ammonia assimilation cycle II
Expected taxonomic range: Eukaryota; Bacteria; Archaea
